# Mitochondrial inner membrane pre-sequence translocase complex
Organism: Schizosaccharomyces pombe 972h-
Complex Portal accession: CPX-540
Also called: Tim23 complex; mitochondrial inner membrane translocase complex; inner mitochondrial membrane presequence translocase; import inner membrane translocase

Mediates the translocation of presequence-containing proteins across the inner membrane. Tim50 promotes the interaction of a presequence-carrying preprotein emerging from the Tom40 channel with the intermembrane space domain of the receptor Tom22. Tethering of Tim21 to Tom22 may allow the preprotein to be released from the TOM complex and engage with the Tim23 channel. Tim21 also promotes dissociation of the motor PAM from the TIM23 complex, a PAM-free TIM23 complex promotes inner membrane sorting of of cleavable preproteins with a hydrophobic sorting signal. Tim17 causes PAM association to the TIM23core upon Tim21 dissociation.

Gene Ontology: TIM23 mitochondrial import inner membrane translocase complex (GO:0005744); intracellular protein transport (GO:0006886)

Components:
- tim50 (Mitochondrial import inner membrane translocase subunit tim50, UniProt O13636)
- tim21 (Mitochondrial import inner membrane translocase subunit tim21, UniProt O94618)
- tim17 (Mitochondrial import inner membrane translocase subunit tim17, UniProt P87130)
- tim23 (Mitochondrial import inner membrane translocase subunit tim23, UniProt Q9USM7)

Evidence: biological system reconstruction evidence based on inference from background scientific knowledge used in manual assertion (ECO:0005547)
References: PMID 16911507, PMID 20116361